Source: MetaCyc pathway diagram

Processes:
1. GDP + a reduced thioredoxin => an oxidized thioredoxin + H2O + dGDP
   catalysed by: ribonucleoside-diphosphate reductase (ribonucleoside-diphosphate reductase, small subunit R2, ribonucleoside-diphosphate reductase, large subunit R1, ribonucleoside-diphosphate reductase, small subunit R4); RDPR-I (NrdA, NrdB); ribonucleoside-diphosphate reductase (AT3G23580, AT2G21790)
2. GDP + a reduced NrdH glutaredoxin-like protein => an oxidized NrdH glutaredoxin-like protein + dGDP + H2O
   catalysed by: ribonucleoside-diphosphate reductase 2 (NrdE, NrdF) (needs or is activated by ATP) (inhibited by dATP)
3. dGDP + ATP => dGTP + ADP
   catalysed by: Ndk; AT4G09320; Adk; nucleoside diphosphate kinase (NDK A, NDK B); nucleoside diphosphate kinase
4. formate + GTP + H+ => dGTP + CO2 + H2O
   catalysed by: NrdD (needs or is activated by dTTP) (inhibited by dATP)

Pathway name: guanosine deoxyribonucleotides de novo biosynthesis II

Identifier: PWY-7222
